SBML model, repository wikipathways/SARS-CoV-2-WikiPathways: WP5260
Converted automatically from a diagram. The converter did not recognize some arrows, so a reaction below may stand for an inhibition or another kind of link.

Physiopathology of endothelial dysfunction in COVID-19
[BINDING:id1ef1e4a] Interaction is not connected [STIMULATION:id351dca77] Interaction is not connected [STIMULATION:id7ea1cb18] Interaction is not connected [STIMULATION:id17f32001] Invalid interaction type. [STIMULATION:id22a67503] Invalid interaction type. [STIMULATION:idaf482125] Invalid interaction type. [STIMULATION:id3bcf6265] Invalid interaction type. [HeterodimerAssociationReaction:ide87af51a] Reaction should contain at least 2 reactants. GraphId: ide87af51a

Compartments: Nucleus (size 1); Endothelial cell (size 1); default (size 1)

Species
- NADPH oxidase 1 [Endothelial cell]: symbol species_0; initial 0; UniProt Q9Y5S8 NOX1. I assuming the authors refer to NADPH oxidase 1
- ang II [Endothelial cell]: symbol species_1; initial 0; CHEBI:48432
- ICAM1 [Endothelial cell]: symbol species_2; initial 0; UniProt K7EKL8
- ACE2 [Endothelial cell]: symbol species_3; initial 0; UniProt Q9BYF1 ACE2
- NFKB1 [Endothelial cell]: symbol species_4; initial 0; UniProt P19838 NFKB1
- nitric oxide [Endothelial cell]: symbol species_5; initial 0; CHEBI:16480
- TNF [default]: symbol species_6; initial 0; UniProt P01375 TNF
- TNFRSF1A [Endothelial cell]: symbol species_7; initial 0; UniProt P19438 TNFRSF1A
- SARS-CoV-2 spike [default]: symbol species_8; initial 0; UniProt P0DTC2 S
- Reactive Oxygen Species [Endothelial cell]: symbol species_9; initial 0; CHEBI:26523

Reactions
1. id4fd78cda: ACE2 [Endothelial cell] => ACE2 [Endothelial cell]
2. ide87af51a: TNF [default] => TNFRSF1A [Endothelial cell]
3. id22a67503: TNFRSF1A [Endothelial cell] => NADPH oxidase 1 [Endothelial cell]
4. id613c9560 (biochemical reaction): Reactive Oxygen Species [Endothelial cell] => NFKB1 [Endothelial cell]
5. id72029093: Reactive Oxygen Species [Endothelial cell] => nitric oxide [Endothelial cell]
6. id34434cee: SARS-CoV-2 spike [default] => ACE2 [Endothelial cell]
7. id17f32001: ang II [Endothelial cell] => Reactive Oxygen Species [Endothelial cell]
8. id3bcf6265: SARS-CoV-2 spike [default] => TNF [default]
9. idaf482125: ACE2 [Endothelial cell] => ang II [Endothelial cell]